Organism: Homo sapiens
Source: DisGeNet, disease

Members (2):
- ALDH5A1, CPT2

Category: Acquired Metabolic Diseases, Nervous System